EC 3.4.22.70: sortase A (BRENDA) (part 2 of 4)
Reaction: The enzyme catalyses a cell wall sorting reaction in which a surface protein with a sorting signal containing a LPXTG motif is cleaved between the Thr and Gly residue. The resulting threonine carboxyl end of the protein is covalently attached to a pentaglycine cross-bridge of peptidoglycan.

Lu, C.; Zhu, J.; Wang, Y.; Umeda, A.; Cowmeadow, R.B.; Lai, E.; Moreno, G.N.; Person, M.D.; Zhang, Z. Staphylococcus aureus sortase A exists as a dimeric protein in vitro (2007), Biochemistry, 46, 9346-9354.
Organisms: Staphylococcus aureus
Subunits: dimer (the dimeric form of SrtA is more active than the monomeric enzyme); monomer (the dimeric form of SrtA is more active than the monomeric enzyme)
Cloning: expression in Escherichia coli
Purification: purification of SrtADELTAN59 and SrtA wild-type proteins
Names used: SrtA

Zhu, J.; Lu, C.; Standland, M.; Lai, E.; Moreno, G.N.; Umeda, A.; Jia, X.; Zhang, Z. Single mutation on the surface of Staphylococcus aureus sortase A can disrupt its dimerization (2008), Biochemistry, 47, 1667-1674.
Organisms: Staphylococcus aureus
Substrates and products: Abz-LPETG-Dap(Dnp)-NH2 + GGGGG -> Abz-LPETGGGGGG + Gly-Dap(Dnp)-NH2
Variants: I123G (mutant is generated by using wild type truncated protein SrtADELTAN59 as a template. Mutation reduces dimerization); K137A (mutant is generated by using wild type truncated protein SrtADELTAN59 as a template. Mutation completely disrupts dimerization); K152A (mutant is generated by using wild type truncated protein SrtADELTAN59 as a template. Mutation increases dimerization); K62A (mutant is generated by using wild type truncated protein SrtADELTAN59 as a template); N132A (mutant is generated by using wild type truncated protein SrtADELTAN59 as a template. Mutation completely disrupts dimerization); P126G (mutant is generated by using wild type truncated protein SrtADELTAN59 as a template. Mutation reduces dimerization); Y143A (mutant is generated by using wild type truncated protein SrtADELTAN59 as a template. Mutation completely disrupts dimerization)
Subunits: dimer
Cloning: expression in Escherichia coli
Purification: of SrtADELTAN59 and mutant proteins
Names used: SrtA

Parthasarathy, R.; Subramanian, S.; Boder, E.T. Sortase A as a novel molecular "stapler" for sequence-specific protein conjugation (2007), Bioconjug. Chem., 18, 469-476.
Organisms: Staphylococcus aureus
Application: synthesis (in vitro applications of sortase A to protein conjugation. Application of recombinant Staphylococcus aureus sortase A to attach a tagged model protein substrate (green fluorescent protein) to polystyrene beads chemically modified with either alkylamine or the in vivo sortase A ligand, Gly-Gly-Gly, on their surfaces. Sortase A can be used to sequence-specifically ligate eGFP to amino-terminated poly(ethylene glycol) and to generate protein oligomers and cyclized monomers using suitably tagged eGFP An alkylamine can substitute for the natural Gly3 substrate, which suggests the possibility of using the enzyme in materials applications. The highly specific and mild sortase A-catalyzed reaction, based on small recognition tags unlikely to interfere with protein expression represents a useful addition to the protein immobilization and modification tool kit)

Jang, K.H.; Chung, S.C.; Shin, J.; Lee, S.H.; Kim, T.I.; Lee, H.S.; Oh, K.B. Aaptamines as sortase A inhibitors from the tropical sponge Aaptos aaptos (2007), Bioorg. Med. Chem. Lett., 17, 5366-5369.
Organisms: Staphylococcus aureus
Inhibitors (-): Aaptamine; berberine chloride; demethylaaptamine; demethyloxyaaptamine; isoaaptamine (the suppression of fibronectin-binding activity by isoaaptamine highlights its potential for the treatment of Staphylococcus aureus infections via inhibition of SrtA activity)
IC50: IC50 for aaptamine is 0.0235 mg/ml, IC50 for isoaaptamine is 0.0037 mg/ml, IC50 for demethylaaptamine is 0.0172 mg/ml, IC50 for demethyloxyaaptamine is 0.0201 mg/ml, IC50 for berberine chloride is 0.0087 mg/ml
Names used: SrtA

Chenna, B.C.; Shinkre, B.A.; King, J.R.; Lucius, A.L.; Narayana, S.V.; Velu, S.E.; Bioorg. Med. Chem. Lett. 18, 380-385 (2008) Identification of novel inhibitors of bacterial surface enzyme Staphylococcus aureus sortase A
Organisms: Staphylococcus aureus
Substrates and products: [4-(4-dimethylaminophenylazo)benzoic acid]-QALPETGEE-[5-[2'-(aminoethyl)amino]-naphthalenesulfonic acid] + H2O -> ?
Inhibitors (-): (1E)-N'-[(1E)-(4-[(E)-[(diaminomethylene)hydrazono]methyl]phenyl)methylene]ethanehydrazonamide; (2E)-2-(2-furoyl)-3-[(methyl[4-[(5-nitropyridin-2-yl)oxy]phenyl]oxido-l4-sulfanylidene)amino]acrylonitrile; (2E)-3-(2-furyl)-N-[3-(hydroxymethyl)-4-morpholin-4-ylphenyl]acrylamide; (2E)-3-[(methyl[4-[(5-nitropyridin-2-yl)oxy]phenyl]oxido-l4-sulfanylidene)amino]-2-(2-thienylcarbonyl)acrylonitrile; (2E)-4-([4-[(2-hydroxybenzoyl)amino]phenyl]amino)-4-oxobut-2-enoic acid; (2E)-N-(3-formyl-4-morpholin-4-ylphenyl)-3-(2-furyl)acrylamide; (2E)-N-(3-formyl-4-morpholin-4-ylphenyl)-3-(2-thienyl)acrylamide; (2E)-N-[3-(hydroxymethyl)-4-morpholin-4-ylphenyl]-3-(2-thienyl)acrylamide; 1-[4-(2-aminopyrimidin-4-yl)phenyl]-3-(4-chlorophenyl)urea; 2-hydroxy-N-[4-[([[(4-methylphenyl)sulfonyl]amino]carbonyl)amino]phenyl]benzamide; 2-morpholin-4-yl-5-[[(2E)-3-(2-thienyl)prop-2-enoyl]amino]benzamide; 3,5-bis[[2-(4-nitrophenyl)-2-oxoethyl]thio]isothiazole-4-carbonitrile; 5-[[(2E)-3-(2-furyl)prop-2-enoyl]amino]-2-morpholin-4-ylbenzoic acid; methyl 2-morpholin-4-yl-5-[[(2E)-3-(2-thienyl)prop-2-enoyl]amino]benzoate; methyl 5-[[(2E)-3-(2-furyl)prop-2-enoyl]amino]-2-morpholin-4-ylbenzoate
IC50: 0.058 mM for methyl 5-[[(2E)-3-(2-furyl)prop-2-enoyl]amino]-2-morpholin-4-ylbenzoate; 0.071 mM for methyl 2-morpholin-4-yl-5-[[(2E)-3-(2-thienyl)prop-2-enoyl]amino]benzoate; 0.073 mM for (2E)-N-[3-(hydroxymethyl)-4-morpholin-4-ylphenyl]-3-(2-thienyl)acrylamide; 0.077 mM for (2E)-N-(3-formyl-4-morpholin-4-ylphenyl)-3-(2-thienyl)acrylamide; 0.0973 mM for 3,5-bis[[2-(4-nitrophenyl)-2-oxoethyl]thio]isothiazole-4-carbonitrile; 0.105 mM for 2-morpholin-4-yl-5-[[(2E)-3-(2-thienyl)prop-2-enoyl]amino]benzamide; 0.107 mM for (2E)-N-(3-formyl-4-morpholin-4-ylphenyl)-3-(2-furyl)acrylamide; 0.111 mM for (2E)-3-(2-furyl)-N-[3-(hydroxymethyl)-4-morpholin-4-ylphenyl]acrylamide; 0.125 mM for (2E)-4-([4-[(2-hydroxybenzoyl)amino]phenyl]amino)-4-oxobut-2-enoic acid; 0.15 mM for (2E)-2-(2-furoyl)-3-[(methyl[4-[(5-nitropyridin-2-yl)oxy]phenyl]oxido-l4-sulfanylidene)amino]acrylonitrile; 0.181 mM for 5-[[(2E)-3-(2-furyl)prop-2-enoyl]amino]-2-morpholin-4-ylbenzoic acid; 0.226 mM for 2-hydroxy-N-[4-[([[(4-methylphenyl)sulfonyl]amino]carbonyl)amino]phenyl]benzamide; 0.275 mM for (1E)-N'-[(1E)-(4-[(E)-[(diaminomethylene)hydrazono]methyl]phenyl)methylene]ethanehydrazonamide; 0.4 mM for (2E)-3-[(methyl[4-[(5-nitropyridin-2-yl)oxy]phenyl]oxido-l4-sulfanylidene)amino]-2-(2-thienylcarbonyl)acrylonitrile; 0.4 mM for 1-[4-(2-aminopyrimidin-4-yl)phenyl]-3-(4-chlorophenyl)urea

Tanaka, T.; Yamamoto, T.; Tsukiji, S.; Nagamune, T. Site-specific protein modification on living cells catalyzed by Sortase (2008), Chembiochem, 9, 802-807.
Organisms: Staphylococcus aureus
Cloning: expression in Escherichia coli
Purification: His6-SrtA
Application: molecular biology (a general strategy for the site-specific modification of cell surface proteins with synthetic molecules by using sortase, a transpeptidase from Staphylococcus aureus. The short peptide tag LPETGG is genetically introduced to the C terminus of the target protein, expressed on the cell surface. Subsequent addition of sortase and an N-terminal triglycine-containing probe results in the site-specific labeling of the tagged protein. C-terminal-specific labeling of osteoclast differentiation factor with a biotin- or fluorophore-containing short peptide on the living cell surface. The labeling reaction occurrs efficiently in serum-containing medium, as well as serum-free medium or PBS. The labeled products are detected after incubation for 5 min. In addition, site-specific proteinprotein conjugation is successfully demonstrated on a living cell surface by the Sortase-catalyzed reaction. This strategy provides a powerful tool for cell biology and cell surface engineering)
Names used: sortase A; SrtA

Samantaray, S.; Marathe, U.; Dasgupta, S.; Nandicoori, V.K.; Roy, R.P. Peptide-sugar ligation catalyzed by transpeptidase sortase: A facile approach to neoglycoconjugate synthesis (2008), J. Am. Chem. Soc., 130, 2132-2133.
Organisms: Staphylococcus aureus
Substrates and products: sortase can transfer peptide substrates to oligosaccharides appended with a 6-deoxy-6-aminohexose moiety in a selective manner as that of an oligoglycine sequence

Maresso, A.W.; Wu, R.; Kern, J.W.; Zhang, R.; Janik, D.; Missiakas, D.M.; Duban, M.; Joachimiak, A.; Schneewind, O. Activation of inhibitors by sortase triggers irreversible modification of the active site (2007), J. Biol. Chem., 282, 23129-23139.
Organisms: Bacillus anthracis, Staphylococcus aureus
Inhibitors (-): 1-(3,4-dichlorophenyl)-3-(dimethylamino)propan-1-one [Staphylococcus aureus]; 1-(4-bromophenyl)-3-(3-methylpiperidin-1-yl)propan-1-one [Staphylococcus aureus]; 1-(4-chlorophenyl)-3-morpholin-4-ylpropan-1-one [Staphylococcus aureus]; 1-(4-fluorophenyl)-3-morpholin-4-ylpropan-1-one [Staphylococcus aureus]; 1-(4-methylphenyl)-3-morpholin-4-ylpropan-1-one [Staphylococcus aureus]; 3-(dimethylamino)-1-(2-thienyl)propan-1-one [Staphylococcus aureus]; 3-(dimethylamino)-1-(3-nitrophenyl)propan-1-one [Staphylococcus aureus]; 3-anilino-1-(3-nitrophenyl)propan-1-one [Staphylococcus aureus]; ethyl 4-[3-(4-bromophenyl)-3-oxopropyl]piperazine-1-carboxylate [Staphylococcus aureus]; methyl 4-[3-(dimethylamino)propanoyl]benzenesulfinate [Staphylococcus aureus]; aryl (beta-amino)ethyl ketones inhibit sortase enzymes. Inhibition of sortases occurs through an irreversible, covalent modification of their active site cysteine. Sortases specifically activate this class of molecules via beta-elimination, generating a reactive olefin intermediate that covalently modifies the cysteine thiol [Bacillus anthracis, Staphylococcus aureus]
IC50: 0.0472 mM for 1-(4-fluorophenyl)-3-morpholin-4-ylpropan-1-one [Staphylococcus aureus]; 0.0543 mM for 3-(dimethylamino)-1-(3-nitrophenyl)propan-1-one [Staphylococcus aureus]; 0.0548 mM for 3-(dimethylamino)-1-(2-thienyl)propan-1-one [Staphylococcus aureus]; 0.0569 mM for 1-(4-bromophenyl)-3-(3-methylpiperidin-1-yl)propan-1-one [Staphylococcus aureus]; 0.0569 mM for 1-(4-methylphenyl)-3-morpholin-4-ylpropan-1-one [Staphylococcus aureus]; 0.066 mM for 3-anilino-1-(3-nitrophenyl)propan-1-one [Staphylococcus aureus]; 0.0698 mM for methyl 4-[3-(dimethylamino)propanoyl]benzenesulfinate [Staphylococcus aureus]; 0.0802 mM for ethyl 4-[3-(4-bromophenyl)-3-oxopropyl]piperazine-1-carboxylate [Staphylococcus aureus]; 0.0837 mM for 1-(4-bromophenyl)-3-(3-methylpiperidin-1-yl)propan-1-one [Staphylococcus aureus]; 0.0844 mM for 1-(4-chlorophenyl)-3-morpholin-4-ylpropan-1-one [Staphylococcus aureus]; 0.0873 mM for 3-anilino-1-(3-nitrophenyl)propan-1-one [Staphylococcus aureus]; 0.0889 mM for 1-(4-methylphenyl)-3-morpholin-4-ylpropan-1-one [Staphylococcus aureus]; 0.0891 mM for 1-(4-fluorophenyl)-3-morpholin-4-ylpropan-1-one [Staphylococcus aureus]; 0.0896 mM for 1-(3,4-dichlorophenyl)-3-(dimethylamino)propan-1-one [Staphylococcus aureus]; 0.0902 mM for 3-(dimethylamino)-1-(3-nitrophenyl)propan-1-one [Staphylococcus aureus]; 0.0904 mM for 1-(3,4-dichlorophenyl)-3-(dimethylamino)propan-1-one [Staphylococcus aureus]; 0.0906 mM for 1-(4-chlorophenyl)-3-morpholin-4-ylpropan-1-one [Staphylococcus aureus]; 0.0907 mM for 3-(dimethylamino)-1-(2-thienyl)propan-1-one [Staphylococcus aureus]; 0.0907 mM for ethyl 4-[3-(4-bromophenyl)-3-oxopropyl]piperazine-1-carboxylate [Staphylococcus aureus]; 0.0913 mM for methyl 4-[3-(dimethylamino)propanoyl]benzenesulfinate [Staphylococcus aureus]
Names used: SrtA [Staphylococcus aureus, Bacillus anthracis]

Bentley, M.L.; Gaweska, H.; Kielec, J.M.; McCafferty, D.G. Engineering the substrate specificity of Staphylococcus aureus sortase A. The beta6/beta7 loop from SrtB confers NPQTN recognition to SrtA (2007), J. Biol. Chem., 282, 6571-6581.
Organisms: Staphylococcus aureus
Substrates and products: Abz-KVENPQTNAGT-Dap(Dnp)-NH2 + GGGGG -> Abz-KVENPQTGGGGG + Gly-Dap(DNP)-NH2
Variants: marked changes in the specificity profile of SrtA are obtained by replacing the beta6/beta7 loop in SrtA with the corresponding domain from SrtB. The chimeric beta6/beta7 loop swap enzyme (SrtLS) conferrs the ability to acylate NPQTN-containing substrates, with a kcat/Kmapp of 0.0062 /M * s. This enzyme is unable to perform the transpeptidation stage of the reaction, suggesting that additional domains are required for transpeptidation to occur. The overall catalytic specificity profile (kcat/Kmapp (NPQTN)/kcat/Kmapp (LPETG)) of SrtLS is altered 700000fold from SrtA. These results indicate that the beta6/beta7 loop is an important site for substrate recognition in sortases
Cloning: N-terminally His6-tagged SrtADELTAN24 is expressed in Escherichia coli BL21
Purification: N-terminally His6-tagged SrtADELTAN24 expressed in Escherichia coli BL21
Names used: SrtA

Bentley, M.L.; Lamb, E.C.; McCafferty, D.G. Mutagenesis studies of substrate recognition and catalysis in the sortase A transpeptidase from Staphylococcus aureus (2008), J. Biol. Chem., 283, 14762-14771.
Organisms: Staphylococcus aureus
Substrates and products: Abz-LPETGG-Dap(Dnp)-NH2 + GGGGG -> Abz-LPETGGGGGG + Gly-Dap(Dnp)-NH2
KM: 4.69 mM for aminobenzoyl-LPETGG-diaminopropionic acid(dinitrophenol)-NH2 (37°C, pH 7.5, mutant enzyme R197A); 6.56 mM for aminobenzoyl-LPETGG-diaminopropionic acid(dinitrophenol)-NH2 (37°C, pH 7.5, mutant enzyme V168A); 6.74 mM for aminobenzoyl-LPETGG-diaminopropionic acid(dinitrophenol)-NH2 (37°C, pH 7.5, mutant enzyme E171A); 8.13 mM for aminobenzoyl-LPETGG-diaminopropionic acid(dinitrophenol)-NH2 (37°C, pH 7.5, mutant enzyme D170A); 8.7 mM for aminobenzoyl-LPETGG-diaminopropionic acid(dinitrophenol)-NH2 (37°C, pH 7.5, mutant enzyme G167A); 8.76 mM for aminobenzoyl-LPETGG-diaminopropionic acid(dinitrophenol)-NH2 (37°C, pH 7.5, wild-type enzyme); 9.14 mM for aminobenzoyl-LPETGG-diaminopropionic acid(dinitrophenol)-NH2 (37°C, pH 7.5, mutant enzyme L169A); 10.4 mM for aminobenzoyl-LPETGG-diaminopropionic acid(dinitrophenol)-NH2 (37°C, pH 7.5, mutant enzyme R197K); 12.7 mM for aminobenzoyl-LPETGG-diaminopropionic acid(dinitrophenol)-NH2 (37°C, pH 7.5, mutant enzyme Q172A); 13.7 mM for aminobenzoyl-LPETGG-diaminopropionic acid(dinitrophenol)-NH2 (37°C, pH 7.5, mutant enzyme R197Cit)
kcat: 0.000628 s-1 for aminobenzoyl-LPETGG-diaminopropionic acid(dinitrophenol)-NH2 (37°C, pH 7.5, mutant enzyme R197A); 0.0019 s-1 for aminobenzoyl-LPETGG-diaminopropionic acid(dinitrophenol)-NH2 (37°C, pH 7.5, mutant enzyme R197K); 0.0123 s-1 for aminobenzoyl-LPETGG-diaminopropionic acid(dinitrophenol)-NH2 (37°C, pH 7.5, mutant enzyme L169A); 0.15 s-1 for aminobenzoyl-LPETGG-diaminopropionic acid(dinitrophenol)-NH2 (37°C, pH 7.5, mutant enzyme V168A); 0.16 s-1 for aminobenzoyl-LPETGG-diaminopropionic acid(dinitrophenol)-NH2 (37°C, pH 7.5, mutant enzyme E171A); 0.29 s-1 for aminobenzoyl-LPETGG-diaminopropionic acid(dinitrophenol)-NH2 (37°C, pH 7.5, mutant enzyme R197Cit); 1.09 s-1 for aminobenzoyl-LPETGG-diaminopropionic acid(dinitrophenol)-NH2 (37°C, pH 7.5, mutant enzyme D170A); 1.1 s-1 for aminobenzoyl-LPETGG-diaminopropionic acid(dinitrophenol)-NH2 (37°C, pH 7.5, wild-type enzyme); 1.13 s-1 for aminobenzoyl-LPETGG-diaminopropionic acid(dinitrophenol)-NH2 (37°C, pH 7.5, mutant enzyme G167A); 1.13 s-1 for aminobenzoyl-LPETGG-diaminopropionic acid(dinitrophenol)-NH2 (37°C, pH 7.5, mutant enzyme Q172A)
Variants: D170A (Tm is 1.7°C higher than the Tm-value of wild-type enzyme. No change in kcat/Km compared to wild-type value); E171A (Tm is 1.8°C lower than the Tm-value of wild-type enzyme. kcat/Km is 5.4fold lower than wild-type value); G167A (Tm is 0.5°C lower than the Tm-value of wild-type enzyme. No change in kcat/KM compared to wild-type enzyme); L169A (Tm is 1.8°C lower than the Tm-value of wild-type enzyme. kcat/Km is 93fold lower than wild-type value); Q172A (Tm is 1.2°C lower than the Tm-value of wild-type enzyme. kcat/Km is 1.4fold lower than wild-type value); R197A (Tm is 2.9°C lower than the Tm-value of wild-type enzyme. kcat/Km is 960fold lower than wild-type value); R197Cit (generation of a semi-synthetic SrtA in which Arg197 is replaced with citrulline, a nonionizable analog. This change results in less than a 3fold decrease in kcat/KM, indicating that Arg197 utilizes a hydrogen bond, rather than an electrostatic interaction. Tm is 0.3°C higher than the Tm-value of wild-type enzyme); R197Cit (kcat/Km is 5.9fold lower than wild-type value); R197K (Tm is 2°C lower than the Tm-value of wild-type enzyme. kcat/Km is 690fold lower than wild-type value); V168A (Tm is 1.7°C lower than the Tm-value of wild-type enzyme. kcat/Km is 5.5fold lower than wild-type value)
Cloning: mutant enzymes expressed in Escherichia coli
Names used: SrtA

Josefsson, E.; Kubica, M.; Mydel, P.; Potempa, J.; Tarkowski, A. In vivo sortase A and clumping factor A mRNA expression during Staphylococcus aureus infection (2008), Microb. Pathog., 44, 103-110.
Organisms: Staphylococcus aureus
Source tissue: kidney of Mus musculus infected with Staphylococcus aureus. mRNA levels of sortase A decrease over time, from day 3 of infection to day 14. The transcript number of srtA decreases faster in septic mice than in mice with a non-septic disease
Names used: SrtA

Paterson, G.K.; Mitchell, T.J. The role of Streptococcus pneumoniae sortase A in colonization and pathogenesis (2006), Microbes Infect., 8, 145-153.
Organisms: Streptococcus pneumoniae
Natural substrates and products: role of srtA in adherence in vitro is dependent on capsule expression, the role of SrtA in adherence to human cells only being apparent in the absence of the pneumococcal capsule
Names used: SrtA

Yamaguchi, M.; Terao, Y.; Ogawa, T.; Takahashi, T.; Hamada, S.; Kawabata, S. Role of Streptococcus sanguinis sortase A in bacterial colonization (2006), Microbes Infect., 8, 2791-2796.
Organisms: Streptococcus sanguinis
Substrates and products: SrtA contributes to antiopsonization in Streptococci. SrtA anchors surface adhesins as well as some proteins that function as antiopsonic molecules as a means of evading the human immune system. SrtA of Streptococcus sanguinis plays important roles in bacterial colonization
Names used: SrtA

Nobbs, A.H.; Vajna, R.M.; Johnson, J.R.; Zhang, Y.; Erlandsen, S.L.; Oli, M.W.; Kreth, J.; Brady, L.J.; Herzberg, M.C. Consequences of a sortase A mutation in Streptococcus gordonii (2007), Microbiology, 153, 4088-4097.
Organisms: Streptococcus gordonii
Natural substrates and products: in addition to its role in processing LPXTG containing adhesins, sortase A has the function of contributing to transcriptional regulation of adhesin gene expression
Names used: SrtA

Wang, C.; Li, M.; Feng, Y.; Zheng, F.; Dong, Y.; Pan, X.; Cheng, G.; Dong, R.; Hu, D.; Feng, X.; Ge, J.; Liu, D.; Wang, J.; Cao, M.; Hu, F.; Tang, J. The involvement of sortase A in high virulence of STSS-causing Streptococcus suis serotype 2 (2009), Arch. Microbiol., 191, 23-33.
Organisms: Streptococcus suis
Protein: serotype 2
Natural substrates and products: SrtA is involved in the virulence manifestation of streptococcal toxic shock syndrome
Names used: SrtA

Kudryavtsev, K.V.; Bentley, M.L.; McCafferty, D.G. Probing of the cis-5-phenyl proline scaffold as a platform for the synthesis of mechanism-based inhibitors of the Staphylococcus aureus sortase SrtA isoform (2009), Bioorg. Med. Chem., 17, 2886-2893.
Organisms: Staphylococcus aureus
Substrates and products: Abz-LPETG-Dap(Dnp)-NH2 + Gly5 -> ? (transpeptidation of LPXTG-containing peptides to the cell-wall precursor mimic NH2-Ala2)
Inhibitors (-): methyl (2S,3S,7aS)-2-ethenesulfonyl-5-oxo-3-phenyltetrahydropyrrolizine-7a-carboxylate; methyl (2S,3S,7aS)-2-ethenesulfonyl-5-oxo-3-pyridin-3-yl-tetrahydropyrrolizine-7a-carboxylate; methyl (2S,3S,7aS)-3-(3,4-dimethoxyphenyl)-2-ethenesulfonyl-5-oxotetrahydropyrrolizine-7a-carboxylate; methyl (2S,4S,5S)-4-ethenesulfonyl-2-(2-methoxycarbonylethyl)-5-pyridin-3-yl-pyrrolidine-2-carboxylate; methyl (4S,5S)-4-(ethenylsulfonyl)-5-(2-fluorophenyl)-L-prolinate; methyl (4S,5S)-4-(ethenylsulfonyl)-5-(3-fluorophenyl)-L-prolinate; methyl (4S,5S)-4-(ethenylsulfonyl)-5-phenyl-L-prolinate
IC50: 0.85 mM for methyl (4S,5S)-4-(ethenylsulfonyl)-5-phenyl-L-prolinate (pH 7.5, 37°C); 1.04 mM for methyl (4S,5S)-4-(ethenylsulfonyl)-5-(3-fluorophenyl)-L-prolinate (pH 7.5, 37°C); 1.32 mM for methyl (4S,5S)-4-(ethenylsulfonyl)-5-(2-fluorophenyl)-L-prolinate (pH 7.5, 37°C); 1.86 mM for methyl (2S,4S,5S)-4-ethenesulfonyl-2-(2-methoxycarbonylethyl)-5-pyridin-3-yl-pyrrolidine-2-carboxylate (pH 7.5, 37°C); 2.2 mM for methyl (2S,3S,7aS)-2-ethenesulfonyl-5-oxo-3-phenyltetrahydropyrrolizine-7a-carboxylate (pH 7.5, 37°C); 2.47 mM for methyl (2S,3S,7aS)-2-ethenesulfonyl-5-oxo-3-pyridin-3-yl-tetrahydropyrrolizine-7a-carboxylate (pH 7.5, 37°C); 2.68 mM for methyl (2S,3S,7aS)-3-(3,4-dimethoxyphenyl)-2-ethenesulfonyl-5-oxotetrahydropyrrolizine-7a-carboxylate (pH 7.5, 37°C)
Cloning: N-terminally His6-tagged SrtA lacking the amino-terminal 24 amino acids is expressed in BL21(DE3) cells containing the plasmid pET15bSrtADN24
Purification: recombinant SrtA lacking the amino-terminal 24 amino acids
Application: medicine (4-vinylsulfonyl 5-phenyl prolinates inhibit Staphylococcus aureus sortase SrtA irreversibly by modification of the enzyme Cys184 and could be used as hits for the development of antibacterials and antivirulence agents)
Names used: sortase SrtA

Clow, F.; Fraser, J.D.; Proft, T. Immobilization of proteins to biacore sensor chips using Staphylococcus aureus sortase A (2008), Biotechnol. Lett., 30, 1603-1607.
Organisms: Staphylococcus aureus
Cloning: recombinant mature sortase A (without the N-terminal signal peptide) is produced as GST fusion in Escherichia coli
Purification: recombinant sortase A-GST fusion protein
Application: molecular biology (method for immobilizing ligand proteins onto Biacore sensor chips using the transpeptidase activity of Staphylococcus aureus sortase A. This method provides a robust and gentle approach for the site-directed, covalent coupling of proteins to biosensor chips. The high specificity of the sortase allows immobilization of proteins from less than pure protein samples allowing short cuts in protein purification protocols)
Names used: SrtA

LeMieux, J.; Woody, S.; Camilli, A. Roles of the sortases of Streptococcus pneumoniae in assembly of the RlrA pilus (2008), J. Bacteriol., 190, 6002-6013.
Organisms: Streptococcus pneumoniae
Natural substrates and products: SrtA is dispensable for pilus assembly and localization to the cell wall
Names used: SrtA

Race, P.R.; Bentley, M.L.; Melvin, J.A.; Crow, A.; Hughes, R.K.; Smith, W.D.; Sessions, R.B.; Kehoe, M.A.; McCafferty, D.G.; Banfield, M.J. Crystal structure of Streptococcus pyogenes sortase A: implications for sortase mechanism (2009), J. Biol. Chem., 284, 6924-6933.
Organisms: Streptococcus pyogenes, Streptococcus pyogenes SF370
Protein: SPy_1154 (Q99ZN4) [Streptococcus pyogenes, Streptococcus pyogenes SF370]
Substrates and products: Abz-LPETGG-Dap(Dnp)-NH2 + Ala-Ala -> Abz-LPETAA + GG-Dap(Dnp)-NH2 (transpeptidation of LPXTG-containing peptides to the cell-wall precursor mimic AlaAla) [Streptococcus pyogenes, Streptococcus pyogenes SF370]
Crystal structure: hanging drop method of vapor diffusion at 20°C, SrtA residues Val82-Thr249 (catalytic domain) [Streptococcus pyogenes]
Cloning: DNA sequence encoding SrtA residues Val82-Thr249, expression in Escherichia coli BL21 [Streptococcus pyogenes]
Purification: recombinant enzyme, SrtA residues Val82-Thr249 (catalytic domain) [Streptococcus pyogenes]

Pritz, S.; Wolf, Y.; Kraetke, O.; Klose, J.; Bienert, M.; Beyermann, M. Enzymatic ligation of peptides, peptide nucleic acids and proteins by means of sortase A (2009), Adv. Exp. Med. Biol., 611, 107-108.
Organisms: Staphylococcus aureus
Substrates and products: acetyl-ooocctcttacctcagttacaoooLPKTGGR-NH2 + H-GGGKLALKLALKALKAALKLA-NH2 -> acetyl-ooocctcttacctcagttacaoooLPKTGGGKLALKLALKALKAALKLA-NH2 + H-GGR-NH2; SrtA cleaves proteins at LPXTG-motif between threonine and glycine, and subsequently transfers the acyl-fragment to a N-terminal oligoglycine
Names used: SrtA

Xiong, N.; Hu, C.; Zhang, Y.; Chen, S. Interaction of sortase A and lipase 2 in the inhibition of Staphylococcus aureus biofilm formation (2009), Arch. Microbiol., 191, 879-884.
Organisms: Staphylococcus aureus, Staphylococcus aureus ATCC 25923
Protein: strain ATCC25923 [Staphylococcus aureus, Staphylococcus aureus ATCC 25923]
Inhibitors (-): anti-SrtA serum inhibits Staphylococcus aureus biofilm formation [Staphylococcus aureus]
Names used: SrtA [Staphylococcus aureus]

Ito, T.; Sadamoto, R.; Naruchi, K.; Togame, H.; Takemoto, H.; Kondo, H.; Nishimura, S. Highly oriented recombinant glycosyltransferases: site-specific immobilization of unstable membrane proteins by using Staphylococcus aureus sortase A (2010), Biochemistry, 49, 2604-2614.
Organisms: Staphylococcus aureus
Substrates and products: AHLPKTGLR + 5-aminopentan-1-ol -> ?; AHLPKTGLR + 6-aminohexyl 4-O-beta-D-galactopyranosyl-beta-D-glucopyranoside -> ?; AHLPKTGLR + N-(2-(2-ethoxyethoxy)ethanamine)biotin amide -> ?; AHLPKTGLR + N-hexylbiotin amide -> ?; AHLPKTGLR-NH2 + triglycine -> ?; the enzyme cleaves the LPXTG sequence at the amide bond between the threonine and the glycine to form an acyl-enzyme complex. Nucleophilic attack by the amino group of the tri-glycine on the intermediate results in the formation of an LPXT-GGG bond and the liberation of the free enzyme; recombinant Helicobacter pylori R1,3-fucosyltransferase + triglycine -> ?; recombinant human beta1,4-galactosyltransferase + N-(2-(2-ethoxyethoxy)ethanamine)biotin amide -> ?; recombinant human beta1,4-galactosyltransferase + N-hexylbiotin amide -> ?
Molecular weight: 17800 Da (SDS-PAGE)
Cloning: expressed in Escherichia coli BL21(DE3) cells
Purification: HisTrapHP column chromatography, gel filtration
Names used: SrtA

Suree, N.; Yi, S.W.; Thieu, W.; Marohn, M.; Damoiseaux, R.; Chan, A.; Jung, M.E.; Clubb, R.T. Discovery and structure-activity relationship analysis of Staphylococcus aureus sortase A inhibitors (2009), Bioorg. Med. Chem., 17, 7174-7185.
Organisms: Staphylococcus aureus
Substrates and products: Abz-LPETG-Dap(Dnp)-NH2 + H2O -> ?
Inhibitors (-): (4E)-5-methyl-4-[[(4-nitrophenyl)amino]methylidene]-2-phenyl-2,4-dihydro-3H-pyrazole-3-thione; (5Z)-3-(2,4-dimethylphenyl)-5-(3-nitrobenzylidene)-2-thioxo-1,3-thiazolidin-4-one; (5Z)-3-(3-chlorophenyl)-5-(4-methyl-3-nitrobenzylidene)-2-thioxo-1,3-thiazolidin-4-one; (5Z)-3-benzyl-5-benzylidene-2-thioxo-1,3-thiazolidin-4-one; (5Z)-3-ethyl-5-(2-nitrobenzylidene)-2-thioxo-1,3-thiazolidin-4-one; (5Z)-5-(3-bromo-2-hydroxy-5-nitrobenzylidene)-3-(2,4-dimethylphenyl)-2-thioxo-1,3-thiazolidin-4-one; (5Z)-5-(3-bromo-2-hydroxy-5-nitrobenzylidene)-3-(3-chlorophenyl)-2-thioxo-1,3-thiazolidin-4-one; (5Z)-5-(3-bromo-2-hydroxy-5-nitrobenzylidene)-3-(3-methylphenyl)-2-thioxo-1,3-thiazolidin-4-one; (5Z)-5-(3-bromo-2-hydroxy-5-nitrobenzylidene)-3-(4-nitrophenyl)-2-thioxo-1,3-thiazolidin-4-one; (5Z)-5-(3-bromo-2-hydroxy-5-nitrobenzylidene)-3-phenyl-2-thioxo-1,3-thiazolidin-4-one; (5Z)-5-(3-bromo-4-hydroxy-5-nitrobenzylidene)-3-(2,4-dimethylphenyl)-2-thioxo-1,3-thiazolidin-4-one; (5Z)-5-(3-chlorobenzylidene)-3-ethyl-2-thioxo-1,3-thiazolidin-4-one; (5Z)-5-benzylidene-3-(prop-2-en-1-yl)-2-thioxo-1,3-thiazolidin-4-one; (5Z)-5-benzylidene-3-methyl-2-thioxo-1,3-thiazolidin-4-one; (5Z)-5-benzylidene-3-propyl-2-thioxo-1,3-thiazolidin-4-one; 2-(3,5-dichlorophenyl)-4-(ethylsulfanyl)-5-sulfanylpyridazin-3(2H)-one; 2-(3,5-dichlorophenyl)-5-ethoxy-4-sulfanylpyridazin-3(2H)-one; 2-(3-bromophenyl)-4,5-dichloropyridazin-3(2H)-one; 2-(3-bromophenyl)-4-(ethylsulfanyl)-5-sulfanylpyridazin-3(2H)-one; 2-(3-bromophenyl)-4-chloro-5-ethoxypyridazin-3(2H)-one; 2-(3-bromophenyl)-5-chloro-4-ethoxypyridazin-3(2H)-one; 2-(3-bromophenyl)-5-chloro-4-methoxypyridazin-3(2H)-one; 2-(3-chlorophenyl)-4-methoxy-5-sulfanylpyridazin-3(2H)-one; 2-(4-nitrophenyl)-4,5-dichloropyridazin-3-one; 2-cyclohexyl-4-(ethylsulfanyl)-5-sulfanylpyridazin-3(2H)-one; 2-ethyl-4-hydroxy-5-(methylsulfanyl)pyridazin-3(2H)-one; 2-phenyl-4,5-dichloro-pyridazin-3-one; 4,5-dichloro-2-(3,5-dichlorophenyl)pyridazin-3(2H)-one; 4,5-dichloro-2-(3-fluorophenyl)pyridazin-3(2H)-one; 4,5-dichloro-2-(3-methylphenyl)pyridazin-3(2H)-one; 4,5-dichloro-2-cyclohexylpyridazin-3(2H)-one; 4-(benzyloxy)-5-hydroxy-2-phenylpyridazin-3(2H)-one; 4-(ethylsulfanyl)-2-(3-fluorophenyl)-5-sulfanylpyridazin-3(2H)-one; 4-(ethylsulfanyl)-2-(3-methylphenyl)-5-sulfanylpyridazin-3(2H)-one; 4-(ethylsulfanyl)-2-(4-nitrophenyl)-5-sulfanylpyridazin-3(2H)-one; 4-(ethylsulfanyl)-2-phenyl-5-sulfanylpyridazin-3(2H)-one; 4-(ethylsulfanyl)-5-hydroxy-2-phenylpyridazin-3(2H)-one; 4-chloro-2-(3,5-dichlorophenyl)-5-ethoxypyridazin-3(2H)-one; 4-chloro-2-cyclohexyl-5-ethoxypyridazin-3(2H)-one; 4-chloro-5-(methylsulfanyl)-2-phenylpyridazin-3(2H)-one; 4-chloro-5-ethoxy-2-(3-fluorophenyl)pyridazin-3(2H)-one; 4-chloro-5-ethoxy-2-(3-methylphenyl)pyridazin-3(2H)-one; 4-chloro-5-ethoxy-2-(4-nitrophenyl)pyridazin-3(2H)-one; 4-chloro-5-ethoxy-2-phenylpyridazin-3-one; 4-ethoxy-2-phenyl-5-sulfanylpyridazin-3(2H)-one; 4-ethoxy-5-(2-pyridyldithio)-2-phenylpyridazin-3-one; 4-ethoxy-5-(methyldithio)-2-phenylpyridazin-3-one; 4-ethoxy-5-mercapto-2-phenylpyridazin-3-one; 4-hydroxy-5-(methylsulfanyl)-2-phenylpyridazin-3(2H)-one; 5-chloro-2-(3,5-dichlorophenyl)-4-ethoxypyridazin-3(2H)-one; 5-chloro-2-(3,5-dichlorophenyl)-4-methoxypyridazin-3(2H)-one; 5-chloro-2-(3-fluorophenyl)-4-methoxypyridazin-3(2H)-one; 5-chloro-2-cyclohexyl-4-ethoxypyridazin-3(2H)-one; 5-chloro-2-cyclohexyl-4-methoxypyridazin-3(2H)-one; 5-chloro-4-ethoxy-2-(3-fluorophenyl)pyridazin-3(2H)-one; 5-chloro-4-ethoxy-2-(3-methylphenyl)pyridazin-3(2H)-one; 5-chloro-4-ethoxy-2-(4-nitrophenyl)pyridazin-3(2H)-one; 5-chloro-4-ethoxy-2-phenylpyridazin-3-one; 5-chloro-4-methoxy-2-(3-methylphenyl)pyridazin-3(2H)-one; 5-chloro-4-methoxy-2-phenylpyridazin-3(2H)-one; 5-ethoxy-2-(3-fluorophenyl)-4-sulfanylpyridazin-3(2H)-one; 5-ethoxy-2-(3-methylphenyl)-4-sulfanylpyridazin-3(2H)-one; 5-ethoxy-2-phenyl-4-sulfanylpyridazin-3(2H)-one; 5-hydroxy-4-methoxy-2-phenylpyridazin-3(2H)-one; 5-methoxy-2-phenyl-4-sulfanylpyridazin-3(2H)-one
Inhibitors (-): bis(4-ethoxy-2-phenyl-5-pyridazyl)disulfide
Ki: 0.00003 mM for 4-ethoxy-5-(2-pyridyldithio)-2-phenylpyridazin-3-one (in 20 mM HEPES, 5 mM CaCl2, 0.05% (v/v) Tween-20, pH 7.5, at 25°C); 0.0004 mM for 4-ethoxy-5-(methyldithio)-2-phenylpyridazin-3-one (in 20 mM HEPES, 5 mM CaCl2, 0.05% (v/v) Tween-20, pH 7.5, at 25°C)
IC50: 0.0002 mM for 4-ethoxy-2-phenyl-5-sulfanylpyridazin-3(2H)-one (in 20 mM HEPES, 5 mM CaCl2, 0.05% (v/v) Tween-20, pH 7.5, at 25°C); 0.001 mM for 4-chloro-5-ethoxy-2-phenylpyridazin-3-one (in 20 mM HEPES, 5 mM CaCl2, 0.05% (v/v) Tween-20, pH 7.5, at 25°C); 0.0014 mM for 4-(ethylsulfanyl)-2-phenyl-5-sulfanylpyridazin-3(2H)-one (in 20 mM HEPES, 5 mM CaCl2, 0.05% (v/v) Tween-20, pH 7.5, at 25°C); 0.0015 mM for bis(4-ethoxy-2-phenyl-5-pyridazyl)disulfide (in 20 mM HEPES, 5 mM CaCl2, 0.05% (v/v) Tween-20, pH 7.5, at 25°C); 0.0031 mM for 5-ethoxy-2-(3-methylphenyl)-4-sulfanylpyridazin-3(2H)-one (in 20 mM HEPES, 5 mM CaCl2, 0.05% (v/v) Tween-20, pH 7.5, at 25°C); 0.0033 mM for 4-(ethylsulfanyl)-2-(3-methylphenyl)-5-sulfanylpyridazin-3(2H)-one (in 20 mM HEPES, 5 mM CaCl2, 0.05% (v/v) Tween-20, pH 7.5, at 25°C); 0.0037 mM for (5Z)-5-(3-bromo-2-hydroxy-5-nitrobenzylidene)-3-(2,4-dimethylphenyl)-2-thioxo-1,3-thiazolidin-4-one (in 20 mM HEPES, 5 mM CaCl2, 0.05% (v/v) Tween-20, pH 7.5, at 25°C); 0.0044 mM for 5-ethoxy-2-phenyl-4-sulfanylpyridazin-3(2H)-one (in 20 mM HEPES, 5 mM CaCl2, 0.05% (v/v) Tween-20, pH 7.5, at 25°C); 0.0045 mM for 2-(3-chlorophenyl)-4-methoxy-5-sulfanylpyridazin-3(2H)-one (in 20 mM HEPES, 5 mM CaCl2, 0.05% (v/v) Tween-20, pH 7.5, at 25°C); 0.0052 mM for (4E)-5-methyl-4-[[(4-nitrophenyl)amino]methylidene]-2-phenyl-2,4-dihydro-3H-pyrazole-3-thione (in 20 mM HEPES, 5 mM CaCl2, 0.05% (v/v) Tween-20, pH 7.5, at 25°C); 0.0055 mM for 4-(ethylsulfanyl)-2-(3-fluorophenyl)-5-sulfanylpyridazin-3(2H)-one (in 20 mM HEPES, 5 mM CaCl2, 0.05% (v/v) Tween-20, pH 7.5, at 25°C); 0.0057 mM for 5-ethoxy-2-(3-fluorophenyl)-4-sulfanylpyridazin-3(2H)-one (in 20 mM HEPES, 5 mM CaCl2, 0.05% (v/v) Tween-20, pH 7.5, at 25°C); 0.0093 mM for 5-methoxy-2-phenyl-4-sulfanylpyridazin-3(2H)-one (in 20 mM HEPES, 5 mM CaCl2, 0.05% (v/v) Tween-20, pH 7.5, at 25°C); 0.012 mM for (5Z)-5-(3-bromo-2-hydroxy-5-nitrobenzylidene)-3-(4-nitrophenyl)-2-thioxo-1,3-thiazolidin-4-one (in 20 mM HEPES, 5 mM CaCl2, 0.05% (v/v) Tween-20, pH 7.5, at 25°C); 0.013 mM for 4-ethoxy-5-mercapto-2-phenylpyridazin-3-one (in 20 mM HEPES, 5 mM CaCl2, 0.05% (v/v) Tween-20, pH 7.5, at 25°C); 0.014 mM for (5Z)-5-(3-bromo-2-hydroxy-5-nitrobenzylidene)-3-phenyl-2-thioxo-1,3-thiazolidin-4-one (in 20 mM HEPES, 5 mM CaCl2, 0.05% (v/v) Tween-20, pH 7.5, at 25°C); 0.015 mM for (5Z)-5-(3-bromo-2-hydroxy-5-nitrobenzylidene)-3-(3-methylphenyl)-2-thioxo-1,3-thiazolidin-4-one (in 20 mM HEPES, 5 mM CaCl2, 0.05% (v/v) Tween-20, pH 7.5, at 25°C); 0.017 mM for (5Z)-5-(3-bromo-2-hydroxy-5-nitrobenzylidene)-3-(3-chlorophenyl)-2-thioxo-1,3-thiazolidin-4-one (in 20 mM HEPES, 5 mM CaCl2, 0.05% (v/v) Tween-20, pH 7.5, at 25°C); 0.0179 mM for 2-cyclohexyl-4-(ethylsulfanyl)-5-sulfanylpyridazin-3(2H)-one (in 20 mM HEPES, 5 mM CaCl2, 0.05% (v/v) Tween-20, pH 7.5, at 25°C); 0.03 mM for 4-(ethylsulfanyl)-2-(4-nitrophenyl)-5-sulfanylpyridazin-3(2H)-one (in 20 mM HEPES, 5 mM CaCl2, 0.05% (v/v) Tween-20, pH 7.5, at 25°C); 0.035 mM for (5Z)-5-(3-bromo-4-hydroxy-5-nitrobenzylidene)-3-(2,4-dimethylphenyl)-2-thioxo-1,3-thiazolidin-4-one (in 20 mM HEPES, 5 mM CaCl2, 0.05% (v/v) Tween-20, pH 7.5, at 25°C); 0.05 mM for 4-(ethylsulfanyl)-5-hydroxy-2-phenylpyridazin-3(2H)-one (IC50 above 0.05 mM,); 0.05 mM for 4-(benzyloxy)-5-hydroxy-2-phenylpyridazin-3(2H)-one (IC50 above 0.05 mM,); 0.05 mM for 5-hydroxy-4-methoxy-2-phenylpyridazin-3(2H)-one (IC50 above 0.05 mM,); 0.05 mM for 4-chloro-5-ethoxy-2-(3-fluorophenyl)pyridazin-3(2H)-one (IC50 above 0.05 mM, in 20 mM HEPES, 5 mM CaCl2, 0.05% (v/v) Tween-20, pH 7.5, at 25°C); 0.05 mM for 4-chloro-5-ethoxy-2-(3-methylphenyl)pyridazin-3(2H)-one (IC50 above 0.05 mM, in 20 mM HEPES, 5 mM CaCl2, 0.05% (v/v) Tween-20, pH 7.5, at 25°C); 0.05 mM for 4-chloro-2-(3,5-dichlorophenyl)-5-ethoxypyridazin-3(2H)-one (IC50 above 0.05 mM, in 20 mM HEPES, 5 mM CaCl2, 0.05% (v/v) Tween-20, pH 7.5, at 25°C); 0.05 mM for 4-chloro-2-cyclohexyl-5-ethoxypyridazin-3(2H)-one (IC50 above 0.05 mM, in 20 mM HEPES, 5 mM CaCl2, 0.05% (v/v) Tween-20, pH 7.5, at 25°C)